Pag1, phosphoprotein membrane anchor with glycosphingolipid microdomains 1 (Rattus norvegicus)
============================================================

Lipid-related gene in the LIPID MAPS Proteome Database (LMP012686). Gene ID 64019. UniProt Q9JM80.

Synonyms: Cbp;
Alternate names: phosphoprotein associated with glycosphingolipid-enriched microdomains 1; Csk binding protein; csk-binding protein; transmembrane phosphoprotein Cbp; phosphoprotein associated with glycosphingolipid microdomains 1;
Map Location: chromosome:2
Summary: plays a role in negative regulation of FcepsilonRI signaling [RGD, Feb 2006]
Function: Negatively regulates TCR (T-cell antigen receptor)- mediated signaling in T-cells and FCER1 (high affinity immunoglobulin epsilon receptor)-mediated signaling in mast cells. Promotes CSK activation and recruitment to lipid rafts, which results in LCK inhibition. Inhibits immunological synapse formation by preventing dynamic arrangement of lipid raft proteins. May be involved in cell adhesion signaling. {ECO:0000269 PubMed:10801129, ECO:0000269 PubMed:10918051, ECO:0000269 PubMed:11859092}.
Ptm: Palmitoylated
Ptm: Palmitoylated. {ECO:0000250}.
Ptm: Phosphorylated by FYN on Tyr-314 in resting T-cells; which promotes interaction with CSK. Dephosphorylated by PTPRC/CD45 upon TCR activation; which leads to CSK dissociation. May also be dephosphorylated by PTPN11. Hyperphosphorylated in mast cells upon FCER1 activation. Phosphorylated by LYN in response to EPO. {ECO:0000269 PubMed:10801129, ECO:0000269 PubMed:10918051, ECO:0000269 PubMed:11859092, ECO:0000269 PubMed:14613929, ECO:0000269 PubMed:16920712}.
Subcellular Location: Cell membrane {ECO:0000269 PubMed:10801129, ECO:0000269 PubMed:11859092}; Single-pass type III membrane protein {ECO:0000269 PubMed:10801129, ECO:0000269 PubMed:11859092}. Note=Present in lipid rafts.
Subunit: Interacts with SLC9A3R1/EBP50. In resting T-cells, part of a PAG1-SLC9A3R1-MSN complex which is disrupted upon TCR activation (By similarity). When phosphorylated, interacts with CSK. Identified in a complex with LYN and STAT3 (By similarity). Interacts with LYN. {ECO:0000250, ECO:0000269 PubMed:10801129, ECO:0000269 PubMed:11859092, ECO:0000269 PubMed:14613929, ECO:0000269 PubMed:16920712}.
Tissue Specificity: Ubiquitously expressed, with highest levels in developing brain, lung, thymus, spleen and testis. Present in mast cells
Tissue Specificity: Ubiquitously expressed, with highest levels in developing brain, lung, thymus, spleen and testis. Present in mast cells. {ECO:0000269 PubMed:10801129, ECO:0000269 PubMed:11859092}.
GO function: transmembrane receptor protein tyrosine kinase adaptor activity (TAS)
GO process: immune system process (IEA); signal transduction (TAS); transmembrane receptor protein tyrosine kinase signaling pathway (TAS)
GO component: integral component of plasma membrane (TAS)